Organism: Homo sapiens
Category: Metabolite Pathway / Drug Action

Steps:
1. Transport: 3 Sodium [Extracellular Space] + Calcium [Cytosol] => Calcium [Extracellular Space] + 3 Sodium [Cytosol]; transporter: Sodium/calcium exchanger 1 (SLC8A1)
2. Transport: Potassium [Cytosol] => Potassium [Extracellular Space]; transporter: Potassium channel subfamily K member 1 (KCNK1), ATP-sensitive inward rectifier potassium channel (IKATP) (KCNJ8, ABCC8, KCNJ11, ABCC9), Voltage-gated rapid delayed rectifying potassium channel (IKr) (KCNE2, KCNH2, ALG10B), Inward rectifier potassium channel (IK1) (KCNJ2, KCNJ4), Voltage-gated slow delayed rectifying potassium channel (IK5) (KCNQ1, KCNE1), Voltage-gated ultra rapid delayed rectifying potassium channel (DLG1, KCNA5), Voltage-gated rapidly activating transient outward delayed rectifying potassium channel (IKto) (KCNIP2, KCND3), Acetylcholine-activated potassium channel (IKACh) (KCNJ5, KCNJ3)
3. Transport: Sodium [Extracellular Space] + Potassium [Cytosol] => Sodium [Cytosol] + Potassium [Extracellular Space]; transporter: Potassium/sodium hyperpolarization-activated cyclic nucleotide-gated channel 4 (HCN4)
4. Transport: 3 Sodium [Cytosol] + 2 Potassium [Extracellular Space] => 3 Sodium [Extracellular Space] + 2 Potassium [Cytosol]; transporter: Sodium/potassium ATPase (ATP1B2, ATP1A1, ATP1B1, FXYD2, ATP1A4, ATP1A2, ATP1B3, ATP1A3)
5. Transport: Sodium [Extracellular Space] => Sodium [Cytosol]; transporter: Voltage-gated sodium channel (INa) (SCN5A, SNTB1, SNTB2, SNTA1)
6. Transport: Calcium [Extracellular Space] => Calcium [Cytosol]; transporter: Voltage-gated T-type calcium channel (ICaT) (CACNA1G, CACNA1H), Voltage-depenent L-type calcium channel (CACNA2D2, CACNB1, CACNA1C)
7. Transport: Calcium [Cytosol] => Calcium [sarcoplasmic reticulum]; transporter: Ryanodine receptor 2 (RYR2)
8. Adenosine triphosphate [Cardiomyocyte, Cytosol] + Water [Cardiomyocyte, Cytosol] + Calcium [Cardiomyocyte, Cytosol] => Adenosine diphosphate [Cardiomyocyte, Cytosol] + Phosphate [Cardiomyocyte, Cytosol] + Calcium [Cardiomyocyte, sarcoplasmic reticulum]; catalysed by Sarcoplasmic/endoplasmic reticulum calcium ATPase 2 (ATP2A2) in sarcoplasmic reticulum; EC 3.6.3.8
9. Troponin + Calcium => Calcium_Troponin; in Cytoplasm

Regulation:
Activation (+): cAMP-dependent protein kinase catalytic subunit alpha (PRKACA) [Cytosol]; cAMP-dependent protein kinase type I-alpha regulatory subunit (PRKAR1A) [Cytosol]; G-protein signalling cascade; Beta-1 adrenergic receptor (ADRB1) [Cell Membrane]
Activation (+): cAMP-dependent protein kinase catalytic subunit alpha (PRKACA) [Cytosol]; cAMP-dependent protein kinase catalytic subunit alpha activates Voltage-depenent L-type calcium channel; Voltage-depenent L-type calcium channel (CACNA2D2, CACNA1C, CACNB1) [Cell Membrane]
Activation (+): cAMP-dependent protein kinase catalytic subunit alpha (PRKACA) [Cytosol]; cAMP-dependent protein kinase catalytic subunit alpha activates Ryanodine receptor 2; Ryanodine receptor 2 (RYR2) [sarcoplasmic reticulum]
Inhibition (-): Labetalol inhibition of Beta-1 adrenergic receptor; Labetalol; Beta-1 adrenergic receptor (ADRB1)
Inhibition (-): Labetalol [Cell Membrane]; Alpha-1A adrenergic receptor (ADRA1A) [Cell Membrane]; Labetalol inhibition of Alpha-1A adrenergic receptor
Activation (+): Calcium [Cytosol]; Calcium activates Ryanodine receptor 2; Ryanodine receptor 2 (RYR2) [sarcoplasmic reticulum]
Activation (+): G-protein signalling cascade; Muscarinic acetylcholine receptor M2 (CHRM2) [Cell Membrane]; Acetylcholine-activated potassium channel (IKACh) (KCNJ5, KCNJ3)
Inhibition (-): Cardiac phospholamban inhibits Sarcoplasmic/endoplasmic reticulum calcium ATPase 2; Sarcoplasmic/endoplasmic reticulum calcium ATPase 2 (ATP2A2); Cardiac phospholamban (PLN) [sarcoplasmic reticulum]
[Calcium:Troponin] activates (+) Tropomyosin (TPM1, TPM2)

Linked pathways:
Muscle Contraction via Tropomyosin; G-protein signalling cascade; Cardiac phospholamban inhibits Sarcoplasmic/endoplasmic reticulum calcium ATPase 2; cAMP-dependent protein kinase catalytic subunit alpha activates Voltage-depenent L-type calcium channel; cAMP-dependent protein kinase catalytic subunit alpha activates Ryanodine receptor 2; Labetalol inhibition of Beta-1 adrenergic receptor; Labetalol inhibition of Alpha-1A adrenergic receptor; Calcium activates Ryanodine receptor 2

Proteins:
Sodium/potassium-transporting ATPase subunit alpha-3 (ATP1A3, P13637); Alpha-1A adrenergic receptor (ADRA1A, P35348); Ryanodine receptor 2 (RYR2, Q92736); ATP-binding cassette sub-family C member 8 (ABCC8, Q09428); Sodium channel protein type 5 subunit alpha (SCN5A, Q14524); ATPase, (Na+)/K+ transporting, beta 4 polypeptide (B7ZKV8); Sodium/potassium-transporting ATPase subunit gamma (FXYD2, P54710); Beta-1-syntrophin (SNTB1, Q13884); Troponin; ATP-binding cassette sub-family C member 9 (ABCC9, O60706); Sodium/potassium-transporting ATPase subunit beta-3 (ATP1B3, P54709); Potassium voltage-gated channel subfamily A member 5 (KCNA5, P22460); Disks large homolog 1 (DLG1, Q12959); Sarcoplasmic/endoplasmic reticulum calcium ATPase 2 (ATP2A2, P16615); Sodium/calcium exchanger 1 (SLC8A1, P32418); Inward rectifier potassium channel 2 (KCNJ2, P63252); Muscarinic acetylcholine receptor M2 (CHRM2, P08172); cAMP-dependent protein kinase catalytic subunit alpha (PRKACA, P17612); Sodium/potassium-transporting ATPase subunit beta-1 (ATP1B1, P05026); Sodium/potassium-transporting ATPase subunit beta-2 (ATP1B2, P14415); Voltage-dependent L-type calcium channel subunit alpha-1C (CACNA1C, Q13936); Potassium voltage-gated channel subfamily H member 2 (KCNH2, Q12809); Beta-2-syntrophin (SNTB2, Q13425); Alpha-1-syntrophin (SNTA1, Q13424); Potassium voltage-gated channel subfamily KQT member 1 (KCNQ1, P51787); Sodium/potassium-transporting ATPase subunit alpha-4 (ATP1A4, Q13733); Cardiac phospholamban (PLN, P26678); Potassium/sodium hyperpolarization-activated cyclic nucleotide-gated channel 4 (HCN4, Q9Y3Q4); Sodium/potassium-transporting ATPase subunit alpha-1 (ATP1A1, P05023); Voltage-dependent calcium channel subunit alpha-2/delta-2 (CACNA2D2, Q9NY47); Voltage-dependent T-type calcium channel subunit alpha-1G (CACNA1G, O43497); ATP-sensitive inward rectifier potassium channel 11 (KCNJ11, Q14654); Voltage-dependent T-type calcium channel subunit alpha-1H (CACNA1H, O95180); Voltage-dependent L-type calcium channel subunit beta-1 (CACNB1, Q02641); Beta-1 adrenergic receptor (ADRB1, P08588); cAMP-dependent protein kinase type I-alpha regulatory subunit (PRKAR1A, P10644); Potassium voltage-gated channel subfamily E member 1 (KCNE1, P15382); Kv channel-interacting protein 2 (KCNIP2, Q9NS61); Potassium voltage-gated channel subfamily E member 2 (KCNE2, Q9Y6J6); G protein-activated inward rectifier potassium channel 1 (KCNJ3, P48549); G protein-activated inward rectifier potassium channel 4 (KCNJ5, P48544); Inward rectifier potassium channel 4 (KCNJ4, P48050); Potassium voltage-gated channel subfamily D member 3 (KCND3, Q9UK17); Potassium channel subfamily K member 1 (KCNK1, O00180); Sodium/potassium-transporting ATPase subunit alpha-2 (ATP1A2, P50993); ATP-sensitive inward rectifier potassium channel 8 (KCNJ8, Q15842); Putative Dol-P-Glc:Glc(2)Man(9)GlcNAc(2)-PP-Dol alpha-1,2-glucosyltransferase (ALG10B, Q5I7T1); Tropomyosin beta chain (TPM2, P07951); Tropomyosin alpha-1 chain (TPM1, P09493)

Metabolites:
Adenosine diphosphate; Adenosine triphosphate; Calcium; Labetalol; Phosphate; Potassium; Sodium; Water

Description:
Labetalol (also known as Albetol or Ibidomide) is an inhibitor/antagonist of beta-1 adrenergic receptor that can be used for treating high blood pressure and reducing cardiac output. Labetalol can bind to beta-1 adrenergic receptor on both vascular smooth muscle, which lead to inhibition of vasoconstriction in peripheral blood vessels and adrenergic stimulation of endothelial cell function.

References:
PMID 2825170, PMID 10477438, PMID 15164054, PMID 8396931, PMID 8024574, PMID 8183249, PMID 2430951, PMID 7536695, PMID 14702039, PMID 12953268

Pathway: Labetalol Action Pathway (SMP0000368, PW000389)